MNXR177207: RXN-8372.c

Reaction: eicosanoyl-CoA (MNXM1103962) = (5Z)-eicosenoyl-CoA (MNXM22523)
Not balanced or not checked.
Compounds:
- eicosanoyl-CoA (MNXM1103962; chebi:57380), C41H70N7O17P3S, charge -4, SMILES CCCCCCCCCCCCCCCCCCCC(=O)SCCNC(=O)CCNC(=O)[C@H](O)C(C)(C)COP(=O)([O-])OP(=O)([O-])OC[C@H]1O[C@@H](N2C=NC3=C2N=CN=C3N)[C@H](O)[C@@H]1OP(=O)([O-])[O-]
- (5Z)-eicosenoyl-CoA (MNXM22523; chebi:85268), C41H68N7O17P3S, charge -4, SMILES CCCCCCCCCCCCCC/C=C\CCCC(=O)SCCNC(=O)CCNC(=O)[C@H](O)C(C)(C)COP(=O)([O-])OP(=O)([O-])OC[C@H]1O[C@@H](N2C=NC3=C2N=CN=C3N)[C@H](O)[C@@H]1OP(=O)([O-])[O-]

The same reaction in each source database:
- ModelSEED rxn24873 (RXN-8372.c): Icosanoyl-CoA = 2 H+ + delta5-eicosenoyl-CoA
